SOST: pathway-derived functional interactions
Reactome functional interaction network. Organism: Homo sapiens.

SOST inhibits (-) [inhibition] FZD1, FZD2, WNT1, WNT8A, WNT8B.
SOST is acted on by [expression control] CTCF.
SOST is functionally linked, without direction, to [same complex, same reaction, shared input] LRP6.
SOST is functionally linked, without direction, to [same reaction] DKK1, KREMEN2, SFRP1, SFRP2, WIF1, WNT3A, WNT4, WNT5A, WNT9A.